EC 1.1.1.388: glucose-6-phosphate dehydrogenase (NAD+) (BRENDA)
Synonyms: archaeal zwischenferment, azf, Glc6PDH, HVO_0511
BRENDA pathways: pentose phosphate pathway

Pickl, A.; Schönheit, P. The oxidative pentose phosphate pathway in the haloarchaeon Haloferax volcanii involves a novel type of glucose-6-phosphate dehydrogenase - The archaeal Zwischenferment (2015), FEBS Lett., 589, 1108-1111.
Organisms: Haloferax volcanii, Haloferax volcanii DSM 3757
Protein: azf (D4GS48) [Haloferax volcanii, Haloferax volcanii DSM 3757]
Natural substrates and products: D-glucose 6-phosphate + NADP+ -> 6-phospho-D-glucono-1,5-lactone + NADPH + H+ (the enzyme is functionally involved in pentose phosphate formation in vivo) [Haloferax volcanii, Haloferax volcanii DSM 3757]
Substrates and products: D-glucose 6-phosphate + NAD+ -> 6-phospho-D-glucono-1,5-lactone + NADH + H+ (the enzyme is specific for D-glucose 6-phosphate. D-Glucose is not oxidized at significant rates. The catalytic efficiency of the enzyme for NAD+ (263/s*mM) is about 230-fold higher than for NADP+ (1.13/s*mM), indicating NAD+ to be the physiological electron acceptor) [Haloferax volcanii, Haloferax volcanii DSM 3757]
Cofactors: NAD+ (the catalytic efficiency of the enzyme for NAD+ (263/s*mM) is about 230-fold higher than for NADP+ (1.13/s*mM), indicating NAD+ to be the physiological electron acceptor) [Haloferax volcanii]
Metals and ions: KCl (highest activity at about 3 M KCl) [Haloferax volcanii]
KM: 0.18 mM for NAD+ (pH 7.5, 42°C) [Haloferax volcanii]; 5.4 mM for D-glucose 6-phosphate (pH 7.5, 42°C) [Haloferax volcanii]
kcat: 0.18 s-1 for NAD+ (pH 7.5, 42°C) [Haloferax volcanii]; 5.4 s-1 for D-glucose 6-phosphate (pH 7.5, 42°C) [Haloferax volcanii]
Specific activity: 42 µmol/min/mg (pH 7.5, 42°C) [Haloferax volcanii]
Function: malfunction (compared to the wild type, the DELTAazf strain does not grow, but growth was fully recovered by in-trans complementation with azf. Growth of the deletion mutant can also be recovered by the addition of uridine to the medium, suggesting that Haloferax volcanii can circumvent the metabolic block for pentose phosphate formation via the oxidative pentose phosphate pathway by converting uridine to ribose-5-phosphate, catalyzed by uridine phosphorylase and phosphopentomutase) [Haloferax volcanii]; physiological function (the enzyme is essential for the biosynthesis of pentose phosphates from glucose-6-phosphate during growth of Haloferax volcanii on glucose as growth substrate) [Haloferax volcanii]
Subunits: dimer (2 * 34000, SDS-PAGE) [Haloferax volcanii]
Molecular weight: 34000 Da (2 * 34000, SDS-PAGE) [Haloferax volcanii]; 59000 Da (gel filtration) [Haloferax volcanii]
pH optimum: 8.5 [Haloferax volcanii]
Names used: archaeal zwischenferment [Haloferax volcanii]; azf [Haloferax volcanii]; Glc6PDH (ambiguous) [Haloferax volcanii]; HVO_0511 (locus name) [Haloferax volcanii]